Regulon: RhaR regulon
Organism: Thermotoga neapolitana DSM 4359
Source: RegPrecise 3
Regulator type: Transcription factor
Regulation mode: repressor
Size: 12 genes in 3 operons
Method: comparative genomics reconstruction; positions are relative to the first gene's start codon
Biological process: Rhamnose utilization; Rhamnose oligosaccharides utilization
Effector: Rhamnose
Regulator family: DeoR
Regulator locus tag: CTN_1500
Regulog: RhaR - Thermotogales

Regulated operons:
Operon rhaM2-rhaA-rhaD-rhaB-rhaC
  Site: TTGTGATTAATTTATGATAA at -57 (score 6.7)
  rhaM2 (CTN_1499): L-rhamnose mutarotase, alternative
  rhaA (CTN_1498): Alternative L-rhamnose isomerase (EC 5.3.1.14)
  rhaD (CTN_1497): Rhamnulose-1-phosphate aldolase (EC 4.1.2.19)
  rhaB (CTN_1496): Rhamnulokinase (EC 2.7.1.5)
  rhaC (CTN_1495): glycoside hydrolase family 2 sugar binding
Operon rtpE-rtpE-bglJ-gusB-TM1061
  Site: TATTGATACTATATTGATAG at -54 (score 5.6)
  rtpE (CTN_1502): Predicted rhamnose oligosaccharide ABC transporter, substrate-binding component
  rtpE (CTN_1503): Predicted rhamnose oligosaccharide ABC transporter, substrate-binding component
  bglJ (CTN_1504): putative beta-glucosidase
  gusB (CTN_1505): putative beta-glucuronidase
  TM1061 (CTN_1506): putative unsaturated glucuronyl hydrolase
Operon rhaR-agu4C
  Site: TTATCATAAATTAATCACAA at -72 (score 4.4)
  rhaR (CTN_1500): Predicted regulator of rhamnose utilization, DeoR family
  agu4C (CTN_1501): Alpha-glucuronidase (EC 3.2.1.139)
